Relations of Homo sapiens CENPU in Comparative Toxicogenomics Database, through Pathway Commons
Gene-to-gene relations here were derived automatically, often by joining two papers through a shared chemical. They need not mean that one gene acts on the other.

CENPU has its expression controlled by EGF [PMID 24758408]; INS [PMID 28628672]; NOG [PMID 27188386].
CENPU is affected by (-)-demecolcine [PMID 23649840]; 17beta-estradiol [PMID 16474171, 18310284, 23019147, 24758408]; 2,3,7,8-tetrachlorodibenzodioxine [PMID 21802500, 32109520]; 3-isobutyl-1-methyl-7H-xanthine [PMID 28628672]; 4,4'-sulfonyldiphenol [PMID 28628672]; 5-aza-2'-deoxycytidine [PMID 23300844]; Copper [PMID 20971185]; Dasatinib [PMID 20579391]; Enterolactone [PMID 19167446]; FR900359 [PMID 37730182]; N-methyl-4-phenylpyridinium [PMID 24810058]; Resveratrol [PMID 19167446]; Vincristine [PMID 23649840]; aflatoxin B1 [PMID 20106945]; all-trans-retinoic acid [PMID 21934132, 33167477]; antimycin A [PMID 33512557]; aristolochic acid A [PMID 33212167]; azathioprine [PMID 22623647]; benzo[a]pyrene [PMID 20064835, 21802500, 32234424, 32417428]; benzo[a]pyrene diol epoxide I [PMID 20382639]; bis(2-chloroethyl) sulfide [PMID 25102026]; bisphenol A [PMID 16474171, 25181051, 29275510, 32145629, 32387340]; caffeine [PMID 35688186]; calcitriol [PMID 21592394]; carbamazepine [PMID 25979313].
CENPU is affected by cisplatin [PMID 23300844, 27594783]; coumestrol [PMID 19167446]; cyclosporin A [PMID 20106945, 25562108, 33631201]; deguelin [PMID 33512557]; dexamethasone [PMID 28628672]; dicrotophos [PMID 28302478]; diethylstilbestrol [PMID 36621641]; dorsomorphin [PMID 27188386]; ethyl methanesulfonate [PMID 23649840]; formaldehyde [PMID 23649840]; genistein [PMID 16474171]; hydrogen peroxide [PMID 18951874]; indometacin [PMID 28628672]; ketoconazole [PMID 36621641]; lead(0) [PMID 28903495]; lipopolysaccharide [PMID 28070326]; lucanthone [PMID 21148553]; methyl methanesulfonate [PMID 23649840]; methylmercury chloride [PMID 28001369]; niclosamide [PMID 36318118]; paracetamol [PMID 22230336, 33387578]; phytoestrogen [PMID 18310284]; polychlorobiphenyl [PMID 16474171]; progesterone [PMID 18070364, 21795739]; quercetin [PMID 21632981].
CENPU is affected by rotenone [PMID 29955902, 33512557]; sodium arsenite [PMID 29301061]; sunitinib [PMID 31533062]; tebufenpyrad [PMID 33512557]; temozolomide [PMID 31758290]; testosterone [PMID 21592394]; thapsigargin [PMID 22378314]; theophylline [PMID 18951874]; thimerosal [PMID 27188386]; trichostatin A [PMID 26272509, 27188386]; tunicamycin [PMID 22378314]; valproic acid [PMID 25979313]; vorinostat [PMID 27188386].